Stilbenoid, diarylheptanoid and gingerol biosynthesis in an unnamed organism
Subsystem of iRhto1108C (BioModels MODEL2408140001), a genome-scale metabolic model of an unnamed organism. It holds 1 reaction and 2 genes.
The model assigns no subsystems; reactions are grouped by the KEGG pathway of their KEGG reaction, so a group may be only a fragment of its pathway.

1. caffeoyl-CoA O-methyltransferase, EC 2.1.1.104
   S-adenosyl-L-methionine + caffeoyl-CoA -> S-adenosyl-L-homocysteine + feruloyl-CoA + H+  (cytoplasm)
   Genes: rt5076 or rt5077

Genes: rt5076, rt5077